MNXR200484: reaction in the MetaNetX namespace

Reaction: CO2 + 3-oxopresphingofungin + a holo [SphB polyketide synthase] = 3-hydroxyoctadeca-4,10-dienoyl-[SphB polyketide synthase] + aminomalonate
Mass and charge balanced.
Compounds:
- CO2 (MNXM13; chebi:16526), CO2, charge 0, SMILES O=C=O
- 3-oxopresphingofungin (MNXM1411853; chebi:231804), C20H34NO4, charge -1, SMILES CCCCCCC/C=C/CCCC/C=C/[C@H](O)CC(=O)[C@H](N)C(=O)[O-]
- a holo [SphB polyketide synthase] (MNXM1563126; metacycM:SphB-PKS), C14H25N3O8PS*2, charge -1, SMILES [*]N[C@@H](COP(=O)([O-])OCC(C)(C)[C@@H](O)C(=O)NCCC(=O)NCCS)C([*])=O
- 3-hydroxyoctadeca-4,10-dienoyl-[SphB polyketide synthase] (MNXM1563186; metacycM:intermediate-PhcB-PKS), C32H55N3O10PS*2, charge -1, SMILES [*]N[C@@H](COP(=O)([O-])OCC(C)(C)[C@@H](O)C(=O)NCCC(=O)NCCSC(=O)C[C@@H](O)/C=C/CCCC/C=C/CCCCCCC)C([*])=O
- aminomalonate (MNXM3911; chebi:58158), C3H4NO4, charge -1, SMILES [NH3+]C(C(=O)[O-])C(=O)[O-]

The same reaction in each source database:
- MetaCyc RXN-24026: 3-hydroxyoctadeca-4,10-dienoyl-[SphB polyketide synthase] + aminomalonate + H+ => 3-dehydropresphingofungin + CO2 + a holo [SphB polyketide synthase]
